Rhodopsin (Rhodopsin (Nonolfactory) GPCRs A-B-G-D subpgroup)
Signalling relations curated in SPIKE. Organism: Homo sapiens.
The rhodopsin family has the largest number of receptors. It is sub-divided to 
four groups ; alpha, beta, gamma, and delta

- Family with members: Rhodopsin-beta, Rhodopsin-gamma, Rhodopsin-delta, Rhodopsin-alpha